Organism: Staphylococcus aureus subsp. aureus USA300_TCH1516
Source: Abasy Atlas

Targets (14):
- USA300HOU_2201, acetolactate decarboxylase
- USA300HOU_2202, acetolactate synthase
- cidA (USA300HOU_2533), hypothetical protein
- lrgA (USA300HOU_0273), murein hydrolase regulator LrgA
- Sauraur_010100001099, acetolactate synthase
- Sauraur_010100012414, murein hydrolase regulator LrgA
- Sauraur_010100002585, pyruvate oxidase
- USA300HOU_2532, hypothetical protein
- USA300HOU_2531, pyruvate oxidase
- Sauraur_010100002580, hypothetical membrane protein
- lrgB (USA300HOU_0274), antiholin-like protein LrgB
- Sauraur_010100001094, acetolactate decarboxylase
- Sauraur_010100002575, hypothetical membrane protein
- Sauraur_010100012419, murein hydrolase regulator LrgB

Regulon: Sauraur_010100002570 regulon
